Reaction: H(+) + N-Desmethyltamoxifen + O2 + NADPH = NADP(+) + alpha-Hydroxy-N-desmethyltamoxifen + H2O
Mass and charge balanced.

The same reaction in each source database:
- KEGG: N-Desmethyltamoxifen + NADPH + H+ + Oxygen <=> alpha-Hydroxy-N-desmethyltamoxifen + H2O + NADP+
- ModelSEED: NADPH + O2 + H+ + N-Desmethyltamoxifen = H2O + NADP + alpha-Hydroxy-N-desmethyltamoxifen

Names: R08274; unspecific monooxygenase
EC numbers: 1.14.14.-; 1.14.14.1 (unspecific monooxygenase)
Source identifiers: KEGG R08274, ModelSEED rxn11802
MetaNetX MNXR111829
